Text mining of the figure suggests these Homo sapiens genes: OPRD1, RPS6KB1, RPS6KB2, MTOR, RPTOR, AKT1, AKT2, AKT3, PIK3CA, PIK3CB, PIK3CD, PIK3CG, PIK3R3, PIK3R4, PIK3R5, PIK3R6, PIK3R1, PIK3R2

Caption: Activation of DOPs attenuates gamma-aminobutyric acid (GABA) release from parvalbumin-positive interneurons in the infralimbic prefrontal cortex through activation of a signaling pathway involving phosphatidylinositol-3 kinase (PI3K), Akt, mechanistic target of rapamycin complex 1 (mTORC1), and p70S6 kinase (p70S6K). Consequently, glutamate release is relatively accelerated, leading to greater pyramidal neuron excitability and antidepressant-like effects on mouse behavior
Paper: Delta opioid receptor agonists activate PI3K–mTORC1 signaling in parvalbumin-positive interneurons in mouse infralimbic prefrontal cortex to exert acute antidepressant-like effects. Toshinori Yoshioka, et al. Mol Psychiatry. 2024 Dec 6;30(5). PMC12015109, F5
Pathway figure: Proposed mechanism underlying the antidepressant-like effects of delta opioid receptor (DOP) agonists
